Pathway figure: ADAM17 activation triggers AREG-dependent pathways
Paper: Updates on Inflammatory Molecular Pathways Mediated by ADAM17 in Autoimmunity. Margherita Sisto, et al. Cells. 2024 Dec;13(24). PMC11674862, F4
Possible Homo sapiens genes, matched automatically to the figure's text: AREG, ADAM17, EGFR, STAT1

Caption: ADAM17 activation triggers AREG-dependent pathways. Mature ADAM17 cleaves EGFR which releases EGFR in mature form; mature EGFR binds soluble AREG and initiates EGFR-mediated intracellular signaling, including ERK 1/2, PI3K/AKT, and STAT1/2 pathways. These pathways are involved in chronic inflammation and autoimmune conditions. ADAM17 (disintegrin and metalloprotease 17); AKT (a serine/threonine protein kinase); amphiregulin (AREG); EGFR (epidermal growth factor receptor); pro-AREG (proamphiregulin); sAREG (soluble amphiregulin); ERK (extracellular signal-regulated kinase); PI3K (phosphatidylinositol 3-kinase); STAT1 (signal transducer and activator of transcription)
